Curated chemical-gene interactions, Comparative Toxicogenomics Database
Organism: Mus musculus

The compound results in increased degradation of protein:
- Ar (PMID 18639551)

Compound: 1,7-bis(4-hydroxy-3-methoxyphenyl)-1,4,6-heptatrien-3-one (MeSH C471106)
